Organism: Homo sapiens

Receptors in cell-cell communication lists:
1. ITGA9 (Integrin alpha-9): listed by NicheNet v1; predicted
2. ITGAE (Integrin alpha-E): listed by NicheNet v1; predicted
3. MADCAM1 (Mucosal addressin cell adhesion molecule 1): listed by NicheNet v1; most lists have ligand and receptor the other way round; predicted
4. PTCH1 (Protein patched homolog 1): listed by NicheNet v1; predicted
5. PTCH2 (Protein patched homolog 2): listed by NicheNet v1; predicted

Ligand: ITGB7
Protein name: Integrin beta-7